lanthanum oxide
Homo sapiens, Comparative Toxicogenomics Database, MeSH C103829

Effects on cell and tissue processes:
- lanthanum oxide results in decreased ATP biosynthetic process, in Epithelial Cells, Cell Line, Tumor (PMID 27255187)
- lanthanum oxide results in increased cell death, in Epithelial Cells, Cell Line, Tumor (PMID 27255187)
- lanthanum oxide results in increased reactive oxygen species biosynthetic process, in Human Umbilical Vein Endothelial Cells (PMID 27255187)
